Reaction: N-acetyl-D-galactosamine + sulfate + Chondroitin sulfate C (GalNAc6S-GlcA), degradation product 5 = Chondroitin sulfate C (GalNAc6S-GlcA), degradation product 3 + 2 H2O
Not balanced or not checked.

The same reaction in each source database:
- BiGG: N-Acetyl-D-galactosamine + Chondroitin sulfate C (GalNAc6S-GlcA), degradation product 5 + H+ + Sulfate = Chondroitin sulfate C (GalNAc6S-GlcA), degradation product 3 + 2 H2O H2O

Names: Beta-N-acetylhexosaminidase A, lysosomal

Source identifiers: BiGG NACHEXA4ly
MetaNetX MNXR101852
